A KEGG ortholog group

## Functional classification
  KEGG Orthology (KO) > Brite Hierarchies > Protein families: genetic information processing > Ubiquitin system
  Ubiquitin system > Ubiquitin ligases (E3) > Multi subunit type E3 > Cul3 complex > Adoptor and target recognizing subunit (BTB)

Name of this ortholog: kelch-like protein 28
KEGG ortholog K10464
Symbol: KLHL28

## Genes in model organisms
  Homo sapiens (human): KLHL28
  Mus musculus (house mouse): Klhl28
  Rattus norvegicus (rat): Klhl28
  Danio rerio (zebrafish): klhl28
